Data on one enzyme class from the literature (BRENDA) (part 4 of 4)
Reaction: endonucleolytic cleavage to 5'-phosphomononucleotide and 5'-phosphooligonucleotide end-products

Enzyme: EC 3.1.30.1: Aspergillus nuclease S1.
Names used:
- Alteromonas BAL 31 nuclease; Pseudoalteromonas espejiana [Shishido 1982]
- Bacillus subtilis deoxyribonuclease; Bacillus subtilis [Shishido 1982, Cobianchi 1978]
- Bh1; Basidiobolus haptosporus [Desai 2001a, Desai 2001b]
- CEL I; Apium graveolens [Till 2004]
- DNase; Bacillus subtilis [Cobianchi 1978]
- EC 3.1.4.21 (formerly); Aspergillus oryzae [Butour 1990]
- ENDO3; Arabidopsis thaliana [Lesniewicz 2013]
- endonuclease 3; Arabidopsis thaliana [Lesniewicz 2013]
- KB endonuclease; Homo sapiens [Wang 1978]
- M1 nuclease; Mesorhizobium loti [Pimkin 2006]
- mung bean endonuclease; Vigna radiata var. radiata [Lehman 1981]
- mung bean nuclease; Vigna radiata var. radiata [Laskowski 1980]
- mung bean nuclease I; Vigna radiata var. radiata [Shishido 1982, Martin 1986a, Laskowski 1980]
- NcNase; Neurospora crassa [Tal 1975]
- Neurospora crassa endonuclease; Neurospora crassa [Martin 1986a]
- Neurospora crassa nuclease; Neurospora crassa [Shishido 1982]
- Neurospora crassa single-strand specific endonuclease; Neurospora crassa [Fraser 1975]
- nuclease I; Arabidopsis thaliana [Lesniewicz 2013]
- nuclease S1; Aspergillus oryzae [Ren 2004, Tang 2006]
- P1 nuclease; Penicillium citrinum [Shishido 1982, Volbeda 1991, Maekawa 1991, Romier 1998]
- P4; Leishmania pifanoi [Kar 2000]
- Phage T4 endonuclease IV; Escherichia coli [Shishido 1982]
- Physarum polycephalum nuclease; Physarum polycephalum [Shishido 1982]
- Pisum sativum endonuclease; Pisum sativum [Wani 1981]
- plant S1-like nuclease; Arabidopsis thaliana [Lesniewicz 2013]
- resolvase T7; Escherichia phage T7 [Guan 2004]
- Rsn; Rhizopus stolonifer [Rangarajan 2001]
- rye germ nuclease; Secale cereale [Przykorska 1980]
- S1; Aspergillus oryzae [Till 2004]
- S1 nuclease; Aspergillus oryzae [Wiegand 1975, Harada 1975, Zechel 1977, Vogt 1980, Silber 1981, Lehman 1981, Oleson 1981, Shishido 1986, Martin 1986a, Reddy 1987, Oleson 1980, Ostrem 1990, Butour 1990, Gite 1992a, Demidov 1993, Gite 1993, Lee 1995, Gite 1995, Schneider 2000, Desai 2003, Hong 2006, Sasaki 2007, Wang 2014, Li 2014, Guan 2014]
- S1-like nuclease; Arabidopsis thaliana [Lesniewicz 2013]
- S1-nuclease; Aspergillus oryzae [Bochkov 2006]
- S1-type nuclease; Penicillium melinii [Balabanova 2012]
- SC nuclease; Schizophyllum commune [Martin 1986a, Martin 1986b]
- Schizosaccharomyces pombe endonuclease; Schizosaccharomyces pombe [Ikeda 1996]
- single strand preferring nuclease; Oryza sativa [Hosseini 2002]
- single-strand-preferring nuclease (SSP nuclease); Triticum aestivum [Blank 1989]
- single-strand-specific DNase; Crotalus adamanteus [Stoynov 1997]
- single-strand-specific nuclease; Aspergillus oryzae, Secale cereale [Vogt 1973, Shishido 1982, Reddy 1987, Przykorska 1980]
- single-strand-specific S1 endonuclease; Aspergillus oryzae [Shishido 1975]
- SSPN; Oryza sativa [Hosseini 2002]
- T7 endo I; Escherichia phage T7 [Guan 2004]
- T7 endonuclease; Escherichia phage T7 [Maruyama 2005]
- T7 endonuclease I; Escherichia phage T7 [Declais 2003, Declais 2001, Liu 2006, Guan 2005]
- Ustilago maydis nuclease; Ustilago maydis [Martin 1986a]
- wheat seedling nuclease; Triticum aestivum [Shishido 1982]

References:
[Stoynov 1997] Stoynov, S.S.; Bakalova, A.T.; Dimov, S.I.; Mitkova, A.V.; Dolapchiev, L.B. Single-strand-specific DNase activity is an inherent property of the 140-kDa protein of the snake venom exonuclease (1997), FEBS Lett., 409, 151-154.
[Vogt 1973] Vogt, V.M. Purification and further properties of single-strand-specific nuclease from Aspergillus oryzae (1973), Eur. J. Biochem., 33, 192-200.
[Shishido 1975] Shishido, K.; Ando, T. Action of single-strand-specific S1 endonuclease on locally altered structures in double-stranded DNA (1975), Agric. Biol. Chem., 39, 673-681.
[Wiegand 1975] Wiegand, R.C.; Godson, G.N.; Radding, C.M. Specificity of the S1 nuclease from Aspergillus oryzae (1975), J. Biol. Chem., 250, 8848-8855.
[Harada 1975] Harada, F.; Dahlberg, J.E. Specific cleavage of tRNA by nuclease S1 (1975), Nucleic Acids Res., 2, 865-871.
[Zechel 1977] Zechel, K.; Weber, K. Degradation of nucleic acids in cell lysates by S1 nuclease in the presence of 9 M urea and sodium dodecylsulfate (1977), Eur. J. Biochem., 77, 133-139.
[Vogt 1980] Vogt, V.M. Purification and properties of S1 nuclease from Aspergillus (1980), Methods Enzymol., 65, 248-255.
[Silber 1981] Silber, J.R.; Loeb, L.A. S1 nuclease does not cleave DNA at single-base mis-matches (1981), Biochim. Biophys. Acta, 656, 256-264.
[Lehman 1981] Lehman, R.I. Endonucleases specific for single-stranded polynucleotides (1981), The Enzymes, 3rd Ed. (Boyer, P. D. , ed. ), 4, 193-201.
[Oleson 1981] Oleson, A.E.; Hoganson, E.D. S1 nuclease of Aspergillus oryzae: characterization of the associated phosphomonoesterase activity (1981), Arch. Biochem. Biophys., 211, 478-484.
[Shishido 1982] Shishido, K.; Ando, T. Single-strand-specific nucleases (1982), Cold Spring Harbor Monogr. Ser., 14, 155-185.
[Shishido 1986] Shishido, K; Habuka, N. Purification of S1 nuclease to homogeneity and its chemical, physical and catalytic properties (1986), Biochim. Biophys. Acta, 884, 215-218.
[Martin 1986a] Martin, S.A.; Ullrich, R.C.; Meyer, W.L. A comparative study of nucleases exhibiting preference for single-stranded nucleic acid (1986), Biochim. Biophys. Acta, 867, 76-80.
[Reddy 1987] Reddy, L.G.; Shankar, V. Immobilization of single-strand specific nuclease (S1 nuclease) from Aspergillus oryzae (1987), Appl. Biochem. Biotechnol., 14, 231-240.
[Oleson 1980] Oleson, A.E.; Sasakuma, M. S1 nuclease of Aspergillus oryzae: a glycoprotein with an associated nucleatidase activity (1980), Arch. Biochem. Biophys., 204, 361-370.
[Ostrem 1990] Ostrem, J.A.; van Oesbree, T.R.; Marquez, R.; Barstow, L. Purification of S1 nuclease from Aspergillus oryzae by recycling isoelelctric focusing (1990), Electrophoresis, 11, 953-957.
[Butour 1990] Butour, J.L.; Mazard, A.M.; Vieussens, C.; Johnson, N.P. Kinetic studies of the hydrolysis of platinum-DNA complexes by nuclease S1 (1990), Chem. Biol. Interact., 73, 195-205.
[Gite 1992a] Gite, S.; Shankar, V. Characterization of S1 nuclease. Involvement of carboxylate groups in metal binding (1992), Eur. J. Biochem., 210, 437-441.
[Demidov 1993] Demidov, V.; Frank-Kamenetskii, M.D.; Egholm, M.; Buchardt, O.; Nielson, P.E. Sequence selective double strand DNA cleavage by peptide nucleic acid (PNA)targeting using nuclease S1 (1993), Nucleic Acids Res., 21, 2103-2107.
[Gite 1993] Gite, S.; Shankar, V. Preparation, properties and application of Aspergillus oryzae S1 nuclease covalently bound to aminobutyl-Bio-Gel P-2 through its carbohydrate moiety (1993), Biotechnol. Appl. Biochem., 17, 373-382.
[Lee 1995] Lee, B.R.; Kitamoto, K.; Yamada, O.; Kumagai, C. Cloning, characterization and overproduction of nuclease S1 gene (nucs) from Aspergillus oryzae (1995), Appl. Microbiol. Biotechnol., 44, 425-431.
[Gite 1995] Gite, S.; Shankar, V. S1 nuclease: immunoaffinity purification and evidence for the proximity of cysteine 25 to the substrate binding site (1995), J. Mol. Recognit., 8, 281-289.
[Tal 1975] Tal, J. The cleavage of transfer RNA by a single strand specific endonuclease from Neurospora crassa (1975), Nucleic Acids Res., 2, 1073-1082.
[Fraser 1975] Fraser, M.J.; Tjeerde, R.; Matsumoto, K. A second form of the single-strand specific endonuclease of Neurospora crassa which is associated with a double strand exonuclease (1975), Can. J. Biochem., 54, 971-980.
[Laskowski 1980] Laskowski, M. Purification and properties of the mung bean nuclease (1980), Methods Enzymol., 65, 263-276.
[Martin 1986b] Martin, S.A.; Ullrich, R.C.; Meyer, W.L. Partial purification and properties of a nuclease from Schizophyllum commune with a preference toward single-stranded nucleic acid (1986), Biochim. Biophys. Acta, 867, 67-75.
[Blank 1989] Blank, A.; McKeon, T.A. Single-strand preferring nuclease activity in wheat leaves is increased in senescence and is negatively photoregulated (1989), Proc. Natl. Acad. Sci. USA, 86, 3169-3173.
[Wani 1981] Wani, A.A.; Hart, R.W. Pisum sativum endonuclease. Studies on substrate specificity and possible use as a biochemical tool (1981), Biochim. Biophys. Acta, 655, 396-406.
[Wang 1978] Wang, E.C.; Furth, J.J.; Rose, J.A. Purification and characterization of a DNA single strand specific endonuclease from human cells (1978), Biochemistry, 17, 544-549.
[Cobianchi 1978] Cobianchi, F.; Ciarrocchi, G.; Attolini, C.; Falaschi, A. Properties of the high-molecular-weight deoxyribonuclease of Bacillus subtilis degrading single-stranded DNA (1978), Eur. J. Biochem., 84, 533-539.
[Przykorska 1980] Przykorska, A.; Szarkowski, J.W. Single-strand-specific nuclease from the nucleoplasm of rye germ nuclei (1980), Eur. J. Biochem., 108, 285-293.
[Ikeda 1996] Ikeda, S.; Maeda, N.; Ohshima, T.; Takata, N. Identification and characterization of a mitochondrial endonuclease from yeast, Schizosaccharomyces pombe (1996), Biochem. Mol. Biol. Int., 40, 1017-1024.
[Volbeda 1991] Volbeda, A.; Lahm, A.; Sakiyama, F.; Suck, D. Crystal structure of Penicillium citrinum P1 nuclease at 2.8 A resolution (1991), EMBO J., 10, 1607-1618.
[Maekawa 1991] Maekawa, K.; Tsunasawa, S.; Dibo, G.; Sakiyama, F. Primary structure of nuclease P1 from Penicillium citrinum (1991), Eur. J. Biochem., 200, 651-661.
[Romier 1998] Romier, C.; Dominguez, R.; Lahm, A.; Dahl, O.; Suck, D. Recognition of single-stranded DNA by nuclease P1: high resolution crystal structures of complexes with substrate analogs (1998), Proteins, 32, 414-424.
[Guan 2004] Guan, C.; Kumar, S.; Kucera, R.; Ewel, A. Changing the enzymatic activity of T7 endonuclease by mutations at the beta-bridge site: alteration of substrate specificity profile and metal ion requirements by mutation distant from the catalytic domain (2004), Biochemistry, 43, 4313-4322.
[Hosseini 2002] Hosseini, R.; Mulligan, B.J. Application of rice (Oryza sativa L.) suspension culture in studying senescence in vitro (I). Single strand preferring nuclease activity (2002), Electron. J. Biotechnol., 5, 42-54.
[Declais 2003] Declais, A.C.; Fogg, J.M.; Freeman, A.D.J.; Coste, F.; Hadden, J.M.; Phillips, S.E.V.; Lilley, D.M.J. The complex between a four-way DNA junction and T7 endonuclease I (2003), EMBO J., 22, 1398-1409.
[Schneider 2000] Schneider, O.; Nau, R.; Michel, U. Comparative analysis of follistatin-, activin beta A- and activin beta B-mRNA steady-state levels in diverse porcine tissues by multiplex S1 nuclease analysis (2000), Eur. J. Endocrinol., 142, 537-544.
[Desai 2003] Desai, N.A.; Shankar, V. Single-strand-specific nucleases (2003), FEMS Microbiol. Rev., 26, 457-491.
[Desai 2001a] Desai, N.A.; Shankar, V. Nuclease Bh1 from Basidiobolus haptosporus: Characterization of the associated-ribonucleotide specific-3'phosphomonoesterase activity (2001), J. Biochem. Mol. Biol. Biophys., 5, 267-275.
[Rangarajan 2001] Rangarajan, E.S.; Shankar, V. Active site characterization of nuclease Rsn from Rhizopus stolonifer: Involvement of histidine in catalysis, tryptophan in substrate binding and carboxylate in metal binding (2001), J. Biochem. Mol. Biol. Biophys., 5, 309-325.
[Desai 2001b] Desai, N.A.; Shankar, V. Active site characterization of nuclease Bh1 from Basidiobolus haptosporus: involvement of lysine in substrate binding and carboxylate in catalysis (2001), J. Biochem. Mol. Biol. Biophys., 5, 327-334.
[Kar 2000] Kar, S.; Soong, L.; Colmenares, M.; Goldsmith-Pestana, K.; McMahon-Pratt, D. The immunologically protective P-4 antigen of Leishmania amastigotes. A developmentally regulated single strand-specific nuclease associated with the endoplasmic reticulum (2000), J. Biol. Chem., 275, 37789-37797.
[Declais 2001] Declais, A.C.; Hadden, J.; Phillips, S.E.V.; Lilley, D.M.J. The active site of the junction-resolving enzyme T7 endonuclease I (2001), J. Mol. Biol., 307, 1145-1158.
[Till 2004] Till, B.J.; Burtner, C.; Comai, L.; Henikoff, S. Mismatch cleavage by single-strand specific nucleases (2004), Nucleic Acids Res., 32, 2632-2641.
[Pimkin 2006] Pimkin, M.; Miller, C.G.; Blakesley, L.; Oleykowski, C.A.; Kodali, N.S.; Yeung, A.T. Characterization of a periplasmic S1-like nuclease coded by the Mesorhizobium loti symbiosis island (2006), Biochem. Biophys. Res. Commun., 343, 77-84.
[Liu 2006] Liu, J.; Declais, A.C.; Lilley, D.M.J. Mechanistic aspects of the DNA junction-resolving enzyme T7 endonuclease I (2006), Biochemistry, 45, 3934-3942.
[Maruyama 2005] Maruyama, T.; Shinohara, T.; Ichinose, H.; Kitaoka, M.; Okamura, N.; Kamiya, N.; Goto, M. Mutation detection in DNA oligonucleotides based on a guanine quenching method coupled with enzymatic digestion of single-stranded DNA (2005), Biotechnol. Lett., 27, 1349-1354.
[Ren 2004] Ren, B.; Zhou, J.M.; Komiyama, M. Straightforward detection of SNPs in double-stranded DNA by using exonuclease III/nuclease S1/PNA system (2004), Nucleic Acids Res., 32, e42.
[Guan 2005] Guan, C.; Kumar, S. A single catalytic domain of the junction-resolving enzyme T7 endonuclease I is a non-specific nicking endonuclease (2005), Nucleic Acids Res., 33, 6225-6234.
[Bochkov 2006] Bochkov, D.V.; Khomov, V.V.; Tolstikova, T.G. Hydrolytic approach for production of deoxyribonucleoside- and ribonucleoside-5 -monophosphates and enzymatic synthesis of their polyphosphates (2006), Biochemistry (Moscow), 71, 79-83.
[Tang 2006] Tang, Y.; Feng, F.; He, F.; Wang, S.; Li, Y.; Zhu, D. Direct visualization of enzymatic cleavage and oxidative damage by hydroxyl radicals of single-stranded DNA with a cationic polythiophene derivative (2006), J. Am. Chem. Soc., 128, 14972-14976.
[Hong 2006] Hong, S.G. Effective family shuffling method using complementary DNA fragments produced by S1 nuclease (2006), J. Microbiol. Biotechnol., 16, 2004-2007.
[Sasaki 2007] Sasaki, Y.; Miyoshi, D.; Sugimoto, N. Regulation of DNA nucleases by molecular crowding (2007), Nucleic Acids Res., 35, 4086-4093.
[Balabanova 2012] Balabanova, L.; Gafurov, Y.; Pivkin, M.; Terentyeva, N.; Likhatskaya, G.; Rasskazov, V. An extracellular S1-type nuclease of marine fungus Penicillium melinii (2012), Mar. Biotechnol., 14, 87-95.
[Wang 2014] Wang, L.; Ma, K.; Zhang, Y. Label-free fluorometric detection of S1 nuclease activity by using polycytosine oligonucleotide-templated silver nanoclusters (2014), Anal. Biochem., 468, 34-38.
[Li 2014] Li, X.; Muneoka, S.; Shigi, N.; Sumaoka, J.; Komiyama, M. Clipping of predetermined fragments from the human genome by S1 nuclease-PNA combinations (2014), Chem. Commun. (Camb. ), 50, 8674-8676.
[Lesniewicz 2013] Lesniewicz, K.; Karlowski, W.M.; Pienkowska, J.R.; Krzywkowski, P.; Poreba, E. The plant S1-like nuclease family has evolved a highly diverse range of catalytic capabilities (2013), Plant Cell Physiol., 54, 1064-1078.
[Guan 2014] Guan, Z.; Liu, J.; Bai, W.; Lv, Z.; Jiang, X.; Yang, S.; Chen, A.; Lv, G. Label-free and sensitive fluorescent detection of sequence-specific single-strand DNA based on S1 nuclease cleavage effects (2014), PLoS ONE, 9, e108401.